Coenzyme F420 biosynthesis in Methanococcus voltae (strain ATCC BAA-1334 / A3)

Class: Cofactor biosynthesis

Member: 2-amino-5-formylamino-6-ribosylaminopyrimidin-4(3H)-one 5'-monophosphate deformylase, gene arfB (Mvol_1322), UniProt D7DV18, EC 3.5.1.102
  2-amino-5-formylamino-6-(5-phospho-D-ribosylamino)pyrimidin-4(3H)-one + H2O = 2,5-diamino-6-(1-D-ribosylamino)pyrimidin-4(3H)-one 5'-phosphate + formate + H(+) [RHEA:27282]
  Cofactors: Fe(2+), Zn(2+)
  Evidence for the pathway: by sequence model
